Transport (part 8 of 10)

ModelSEED model template for human. Each reaction is followed by the functional roles that bring it into a model.

3,6-anhydrogalactofuranose [outside] <=> 3,6-anhydrogalactofuranose [inside] (rxn29432; gapfilling)
agarotetraose [outside] <=> agarotetraose [inside] (rxn29433; gapfilling)
beta-D-apiofuranosyl-(1->6)-D-glucose [outside] <=> beta-D-apiofuranosyl-(1->6)-D-glucose [inside] (rxn29434; gapfilling)
L-sorbosone 1,4-lactone [outside] <=> L-sorbosone 1,4-lactone [inside] (rxn29435; gapfilling)
L-sorbosone 2,6-lactone [outside] <=> L-sorbosone 2,6-lactone [inside] (rxn29436; gapfilling)
D-perosamine [outside] <=> D-perosamine [inside] (rxn29437; gapfilling)
Colitose [outside] <=> Colitose [inside] (rxn29438; gapfilling)
Abequose [outside] <=> Abequose [inside] (rxn29439; gapfilling)
tyvelose [outside] <=> tyvelose [inside] (rxn29440; gapfilling)
3,6-dideoxy-L-arabino-hexose [outside] <=> 3,6-dideoxy-L-arabino-hexose [inside] (rxn29441; gapfilling)
(3,6-dideoxy-4-C-(1-hydroxyethyl)-D-xylo-hexose [outside] <=> (3,6-dideoxy-4-C-(1-hydroxyethyl)-D-xylo-hexose [inside] (rxn29442; gapfilling)
3,6-dideoxy-D-ribo-hexose [outside] <=> 3,6-dideoxy-D-ribo-hexose [inside] (rxn29444; gapfilling)
alpha-D-Galp2,6S2-(1->3)-beta-D-Galp2S-(1->4)-alpha-D-Galp2,6S2-(1->3)-D-Galp2S [outside] <=> alpha-D-Galp2,6S2-(1->3)-beta-D-Galp2S-(1->4)-alpha-D-Galp2,6S2-(1->3)-D-Galp2S [inside] (rxn29445; gapfilling)
1,5-Anhydro-D-mannitol [outside] <=> 1,5-Anhydro-D-mannitol [inside] (rxn29446; gapfilling)
6,6-kestotetraose [outside] <=> 6,6-kestotetraose [inside] (rxn29447; gapfilling)
Glcp-alpha-octyl [outside] <=> Glcp-alpha-octyl [inside] (rxn29448; gapfilling)
Galf-beta-1,6-Glcp-alpha-octyl [outside] <=> Galf-beta-1,6-Glcp-alpha-octyl [inside] (rxn29449; gapfilling)
Manp-alpha-octyl [outside] <=> Manp-alpha-octyl [inside] (rxn29450; gapfilling)
Galp-alpha-octyl [outside] <=> Galp-alpha-octyl [inside] (rxn29451; gapfilling)
GlcNAcp-alpha-octyl [outside] <=> GlcNAcp-alpha-octyl [inside] (rxn29452; gapfilling)
beta-L-fucopyranose [outside] <=> beta-L-fucopyranose [inside] (rxn29453; gapfilling)
beta-L-Rhamnose [outside] <=> beta-L-Rhamnose [inside] (rxn29454; gapfilling)
L-rhamnitol [outside] <=> L-rhamnitol [inside] (rxn29455; gapfilling)
tetraacyldisaccharide-4-phosphate [outside] <=> tetraacyldisaccharide-4-phosphate [inside] (rxn29457; gapfilling)
beta-D-galactopyranoside, 1-methylethyl [outside] <=> beta-D-galactopyranoside, 1-methylethyl [inside] (rxn29458; gapfilling)
2-deoxy-2-fluoro-beta-D-galactopyranosyl fluoride [outside] <=> 2-deoxy-2-fluoro-beta-D-galactopyranosyl fluoride [inside] (rxn29459; gapfilling)
2-aminogalactopyranose [outside] <=> 2-aminogalactopyranose [inside] (rxn29460; gapfilling)
1,5-anhydro-2-deoxy-D-lyxo-hex-1-enitol [outside] <=> 1,5-anhydro-2-deoxy-D-lyxo-hex-1-enitol [inside] (rxn29461; gapfilling)
L-Gulose [outside] <=> L-Gulose [inside] (rxn29462; gapfilling)
D-Erythrulose [outside] <=> D-Erythrulose [inside] (rxn29463; gapfilling)
alpha-D-talose [outside] <=> alpha-D-talose [inside] (rxn29464; gapfilling)
Phycite [outside] <=> Phycite [inside] (rxn29465; gapfilling)
D-Erythrose [outside] <=> D-Erythrose [inside] (rxn29466; gapfilling)
L-Erythrulose [outside] <=> L-Erythrulose [inside] (rxn29467; gapfilling)
D-Chondrosamine [outside] <=> D-Chondrosamine [inside] (rxn29469; gapfilling)
D-Gulose [outside] <=> D-Gulose [inside] (rxn29470; gapfilling)
D-Idose [outside] <=> D-Idose [inside] (rxn29471; gapfilling)
iduronate [outside] <=> iduronate [inside] (rxn29472; gapfilling)
L-Fuculose [outside] <=> L-Fuculose [inside] (rxn29474; gapfilling)
beta-L-lyxopyranose [outside] <=> beta-L-lyxopyranose [inside] (rxn29475; gapfilling)
L-Ribulose [outside] <=> L-Ribulose [inside] (rxn29476; gapfilling)
L-Sorbosone [outside] <=> L-Sorbosone [inside] (rxn29477; gapfilling)
C11476 [outside] <=> C11476 [inside] (rxn29478; gapfilling)
linear alpha-glucan [outside] <=> linear alpha-glucan [inside] (rxn29480; gapfilling)
D-Lyxose [outside] <=> D-Lyxose [inside] (rxn29481; gapfilling)
N-acetyl-beta-D-mannosamine [outside] <=> N-acetyl-beta-D-mannosamine [inside] (rxn29482; gapfilling)
D-Psicose [outside] <=> D-Psicose [inside] (rxn29484; gapfilling)
alpha-L-Rhamnose [outside] <=> alpha-L-Rhamnose [inside] (rxn29485; gapfilling)
L-Rhamnulose [outside] <=> L-Rhamnulose [inside] (rxn29486; gapfilling)
Ribitol [outside] <=> Ribitol [inside] (rxn29487; gapfilling)
D-erythro-pentulose [outside] <=> D-erythro-pentulose [inside] (rxn29488; gapfilling)
Volemulose [outside] <=> Volemulose [inside] (rxn29489; gapfilling)
D-Tagatose [outside] <=> D-Tagatose [inside] (rxn29490; gapfilling)
butane, 2,3,4-trihydroxy-, (R*,S*)- [outside] <=> butane, 2,3,4-trihydroxy-, (R*,S*)- [inside] (rxn29491; gapfilling)
H+ [inside] + Antibiotics [outside] <=> H+ [outside] + Antibiotics [inside] (rxn29492; gapfilling)
H+ [outside] + an alcohol group [outside] <=> H+ [inside] + an alcohol group [inside] (rxn29495; gapfilling)
Groups [outside] <=> Groups [inside] (rxn29497; gapfilling)
H2O [inside] + ATP [inside] + an alcohol group [outside] <=> ADP [inside] + Phosphate [inside] + H+ [inside] + an alcohol group [inside] (rxn29530; gapfilling)
Cu [outside] <=> Cu [inside] (rxn29531; gapfilling)
H+ [outside] + Sugar [outside] <=> H+ [inside] + Sugar [inside] (rxn29532; gapfilling)
H+ [outside] + Deoxynojirimycin [outside] <=> H+ [inside] + Deoxynojirimycin [inside] (rxn29533; gapfilling)
H+ [outside] + 1-deoxyxylonojirimycin [outside] <=> H+ [inside] + 1-deoxyxylonojirimycin [inside] (rxn29534; gapfilling)
H+ [outside] + 4-amino-4-deoxy-L-arabinose [outside] <=> H+ [inside] + 4-amino-4-deoxy-L-arabinose [inside] (rxn29536; gapfilling)
H+ [outside] + Levan n [outside] <=> H+ [inside] + Levan n [inside] (rxn29537; gapfilling)
H+ [outside] + 6G-kestotriose [outside] <=> H+ [inside] + 6G-kestotriose [inside] (rxn29538; gapfilling)
H+ [outside] + allolactose [outside] <=> H+ [inside] + allolactose [inside] (rxn29539; gapfilling)
H+ [outside] + alpha-D-Galactose [outside] <=> H+ [inside] + alpha-D-Galactose [inside] (rxn29540; gapfilling)
H+ [outside] + alpha-D-Glucose [outside] <=> H+ [inside] + alpha-D-Glucose [inside] (rxn29541; gapfilling)
H+ [outside] + alpha-Maltose [outside] <=> H+ [inside] + alpha-Maltose [inside] (rxn29542; gapfilling)
H+ [outside] + D-Altrose [outside] <=> H+ [inside] + D-Altrose [inside] (rxn29543; gapfilling)
H+ [outside] + D-Apiose [outside] <=> H+ [inside] + D-Apiose [inside] (rxn29544; gapfilling)
H+ [outside] + beta-D-Fructose [outside] <=> H+ [inside] + beta-D-Fructose [inside] (rxn29546; gapfilling)
H+ [outside] + beta-L-arabinopyranose [outside] <=> H+ [inside] + beta-L-arabinopyranose [inside] (rxn29547; gapfilling)
H+ [outside] + 1,6-kestotetraose [outside] <=> H+ [inside] + 1,6-kestotetraose [inside] (rxn29548; gapfilling)
H+ [outside] + beta-Cellobiose [outside] <=> H+ [inside] + beta-Cellobiose [inside] (rxn29549; gapfilling)
H+ [outside] + Chitobiose [outside] <=> H+ [inside] + Chitobiose [inside] (rxn29551; gapfilling)
H+ [outside] + Kanosamine [outside] <=> H+ [inside] + Kanosamine [inside] (rxn29552; gapfilling)
H+ [outside] + (1,6)-beta-galactobiose [outside] <=> H+ [inside] + (1,6)-beta-galactobiose [inside] (rxn29554; gapfilling)
H+ [outside] + trigalacturonate [outside] <=> H+ [inside] + trigalacturonate [inside] (rxn29555; gapfilling)
H+ [outside] + UDP-2,3-diacetamido-2,3-dideoxy-alpha-D-glucuronate [outside] <=> H+ [inside] + UDP-2,3-diacetamido-2,3-dideoxy-alpha-D-glucuronate [inside] (rxn29556; gapfilling)
H+ [outside] + UDP-2,3-diacetamido-2,3-dideoxy-alpha-D-mannuronate [outside] <=> H+ [inside] + UDP-2,3-diacetamido-2,3-dideoxy-alpha-D-mannuronate [inside] (rxn29557; gapfilling)
H+ [outside] + alpha-L-fucopyranose [outside] <=> H+ [inside] + alpha-L-fucopyranose [inside] (rxn29558; gapfilling)
H+ [outside] + alpha-D-Aldosyl beta-D-fructoside [outside] <=> H+ [inside] + alpha-D-Aldosyl beta-D-fructoside [inside] (rxn29559; gapfilling)
H+ [outside] + alpha-D-Gal-(1->3)-alpha-D-Gal-(1->2)-beta-D-Fru [outside] <=> H+ [inside] + alpha-D-Gal-(1->3)-alpha-D-Gal-(1->2)-beta-D-Fru [inside] (rxn29561; gapfilling)
H+ [outside] + Mannosylfructose 6-phosphate [outside] <=> H+ [inside] + Mannosylfructose 6-phosphate [inside] (rxn29562; gapfilling)
H+ [outside] + Mannosylfructose [outside] <=> H+ [inside] + Mannosylfructose [inside] (rxn29563; gapfilling)
H+ [outside] + alpha-D-fructofuranose [outside] <=> H+ [inside] + alpha-D-fructofuranose [inside] (rxn29564; gapfilling)
H+ [outside] + Fructose(pyranose) [outside] <=> H+ [inside] + Fructose(pyranose) [inside] (rxn29565; gapfilling)
H+ [outside] + beta-D-fructopyranose [outside] <=> H+ [inside] + beta-D-fructopyranose [inside] (rxn29566; gapfilling)
H+ [outside] + alpha-L-fructopyranose [outside] <=> H+ [inside] + alpha-L-fructopyranose [inside] (rxn29567; gapfilling)
H+ [outside] + beta-L-fructopyranose [outside] <=> H+ [inside] + beta-L-fructopyranose [inside] (rxn29568; gapfilling)
H+ [outside] + alpha-L-fructofuranose [outside] <=> H+ [inside] + alpha-L-fructofuranose [inside] (rxn29569; gapfilling)
H+ [outside] + beta-L-fructofuranose [outside] <=> H+ [inside] + beta-L-fructofuranose [inside] (rxn29570; gapfilling)
H+ [outside] + Neuraminic acid [outside] <=> H+ [inside] + Neuraminic acid [inside] (rxn29571; gapfilling)
H+ [outside] + beta-D-Galactosyl-(1->4)-L-rhamnose [outside] <=> H+ [inside] + beta-D-Galactosyl-(1->4)-L-rhamnose [inside] (rxn29572; gapfilling)
H+ [outside] + beta-L-mannose [outside] <=> H+ [inside] + beta-L-mannose [inside] (rxn29573; gapfilling)
H+ [outside] + alpha-L-mannose [outside] <=> H+ [inside] + alpha-L-mannose [inside] (rxn29574; gapfilling)
H+ [outside] + Brachiose [outside] <=> H+ [inside] + Brachiose [inside] (rxn29575; gapfilling)
H+ [outside] + maltose-6-phosphate [outside] <=> H+ [inside] + maltose-6-phosphate [inside] (rxn29576; gapfilling)
H+ [outside] + D-Glucosyl-D-mannose [outside] <=> H+ [inside] + D-Glucosyl-D-mannose [inside] (rxn29577; gapfilling)
H+ [outside] + alpha-D-Lyxose [outside] <=> H+ [inside] + alpha-D-Lyxose [inside] (rxn29578; gapfilling)
H+ [outside] + 6G,6-kestotetraose [outside] <=> H+ [inside] + 6G,6-kestotetraose [inside] (rxn29579; gapfilling)
H+ [outside] + D-Iditol [outside] <=> H+ [inside] + D-Iditol [inside] (rxn29580; gapfilling)
H+ [outside] + L-Glucose [outside] <=> H+ [inside] + L-Glucose [inside] (rxn29581; gapfilling)
H+ [outside] + L-Iditol [outside] <=> H+ [inside] + L-Iditol [inside] (rxn29582; gapfilling)
H+ [outside] + Betadex [outside] <=> H+ [inside] + Betadex [inside] (rxn29583; gapfilling)
H+ [outside] + a-cyclodextrin [outside] <=> H+ [inside] + a-cyclodextrin [inside] (rxn29584; gapfilling)
H+ [outside] + cyclooctaamylose [outside] <=> H+ [inside] + cyclooctaamylose [inside] (rxn29585; gapfilling)
H+ [outside] + 3-O-b-D-galactopyranosyl-D-arabinose [outside] <=> H+ [inside] + 3-O-b-D-galactopyranosyl-D-arabinose [inside] (rxn29586; gapfilling)
H+ [outside] + 6-O-alpha-D-galactopyranosyl-D-gluconic acid [outside] <=> H+ [inside] + 6-O-alpha-D-galactopyranosyl-D-gluconic acid [inside] (rxn29587; gapfilling)
H+ [outside] + Sucralose [outside] <=> H+ [inside] + Sucralose [inside] (rxn29588; gapfilling)
H+ [outside] + 2-Deoxy-D-galactose [outside] <=> H+ [inside] + 2-Deoxy-D-galactose [inside] (rxn29589; gapfilling)
H+ [outside] + L-ribose [outside] <=> H+ [inside] + L-ribose [inside] (rxn29590; gapfilling)
H+ [outside] + 1-O-beta-D-glucopyranosyl-D-mannitol [outside] <=> H+ [inside] + 1-O-beta-D-glucopyranosyl-D-mannitol [inside] (rxn29591; gapfilling)
H+ [outside] + O-alpha-D-galactopyranosyl-(1->6)-O-alpha-D-galactopyranosyl-(1->2)-4-O-methyl-chiro-inositol [outside] <=> H+ [inside] + O-alpha-D-galactopyranosyl-(1->6)-O-alpha-D-galactopyranosyl-(1->2)-4-O-methyl-chiro-inositol [inside] (rxn29593; gapfilling)
H+ [outside] + Manninotriose [outside] <=> H+ [inside] + Manninotriose [inside] (rxn29596; gapfilling)
H+ [outside] + O-alpha-D-galactopyranosyl-(1->6)-O-alpha-D-galactopyranosyl-(1->2)-1D-chiro-inositol [outside] <=> H+ [inside] + O-alpha-D-galactopyranosyl-(1->6)-O-alpha-D-galactopyranosyl-(1->2)-1D-chiro-inositol [inside] (rxn29597; gapfilling)
H+ [outside] + fagopyritol B3 [outside] <=> H+ [inside] + fagopyritol B3 [inside] (rxn29598; gapfilling)
H+ [outside] + O-alpha-D-galactopyranosyl-(1->6)-O-alpha-D-galactopyranosyl-(1->3)-1D-chiro-inositol [outside] <=> H+ [inside] + O-alpha-D-galactopyranosyl-(1->6)-O-alpha-D-galactopyranosyl-(1->3)-1D-chiro-inositol [inside] (rxn29599; gapfilling)
H+ [outside] + O-alpha-D-galactopyranosyl-(1->6)-O-alpha-D-galactopyranosyl-(1->6)-O-alpha-D-galactopyranosyl-(1->3)-1D-chiro-inositol [outside] <=> H+ [inside] + O-alpha-D-galactopyranosyl-(1->6)-O-alpha-D-galactopyranosyl-(1->6)-O-alpha-D-galactopyranosyl-(1->3)-1D-chiro-inositol [inside] (rxn29600; gapfilling)
H+ [outside] + 3,6-anhydrogalactofuranose [outside] <=> H+ [inside] + 3,6-anhydrogalactofuranose [inside] (rxn29601; gapfilling)
H+ [outside] + agarotetraose [outside] <=> H+ [inside] + agarotetraose [inside] (rxn29602; gapfilling)
H+ [outside] + beta-D-apiofuranosyl-(1->6)-D-glucose [outside] <=> H+ [inside] + beta-D-apiofuranosyl-(1->6)-D-glucose [inside] (rxn29603; gapfilling)
H+ [outside] + L-sorbosone 1,4-lactone [outside] <=> H+ [inside] + L-sorbosone 1,4-lactone [inside] (rxn29604; gapfilling)
H+ [outside] + L-sorbosone 2,6-lactone [outside] <=> H+ [inside] + L-sorbosone 2,6-lactone [inside] (rxn29605; gapfilling)
H+ [outside] + D-perosamine [outside] <=> H+ [inside] + D-perosamine [inside] (rxn29606; gapfilling)
H+ [outside] + Colitose [outside] <=> H+ [inside] + Colitose [inside] (rxn29607; gapfilling)
H+ [outside] + Abequose [outside] <=> H+ [inside] + Abequose [inside] (rxn29608; gapfilling)
H+ [outside] + tyvelose [outside] <=> H+ [inside] + tyvelose [inside] (rxn29609; gapfilling)
H+ [outside] + 3,6-dideoxy-L-arabino-hexose [outside] <=> H+ [inside] + 3,6-dideoxy-L-arabino-hexose [inside] (rxn29610; gapfilling)
H+ [outside] + (3,6-dideoxy-4-C-(1-hydroxyethyl)-D-xylo-hexose [outside] <=> H+ [inside] + (3,6-dideoxy-4-C-(1-hydroxyethyl)-D-xylo-hexose [inside] (rxn29611; gapfilling)
H+ [outside] + 3,6-dideoxy-D-ribo-hexose [outside] <=> H+ [inside] + 3,6-dideoxy-D-ribo-hexose [inside] (rxn29613; gapfilling)
H+ [outside] + alpha-D-Galp2,6S2-(1->3)-beta-D-Galp2S-(1->4)-alpha-D-Galp2,6S2-(1->3)-D-Galp2S [outside] <=> H+ [inside] + alpha-D-Galp2,6S2-(1->3)-beta-D-Galp2S-(1->4)-alpha-D-Galp2,6S2-(1->3)-D-Galp2S [inside] (rxn29614; gapfilling)
H+ [outside] + 1,5-Anhydro-D-mannitol [outside] <=> H+ [inside] + 1,5-Anhydro-D-mannitol [inside] (rxn29615; gapfilling)
H+ [outside] + 6,6-kestotetraose [outside] <=> H+ [inside] + 6,6-kestotetraose [inside] (rxn29616; gapfilling)
H+ [outside] + Sorbose [outside] <=> H+ [inside] + Sorbose [inside] (rxn29617; gapfilling)
H+ [outside] + Glcp-alpha-octyl [outside] <=> H+ [inside] + Glcp-alpha-octyl [inside] (rxn29618; gapfilling)
H+ [outside] + Galf-beta-1,6-Glcp-alpha-octyl [outside] <=> H+ [inside] + Galf-beta-1,6-Glcp-alpha-octyl [inside] (rxn29619; gapfilling)
H+ [outside] + Manp-alpha-octyl [outside] <=> H+ [inside] + Manp-alpha-octyl [inside] (rxn29620; gapfilling)
H+ [outside] + Galp-alpha-octyl [outside] <=> H+ [inside] + Galp-alpha-octyl [inside] (rxn29621; gapfilling)
H+ [outside] + GlcNAcp-alpha-octyl [outside] <=> H+ [inside] + GlcNAcp-alpha-octyl [inside] (rxn29622; gapfilling)
H+ [outside] + beta-L-fucopyranose [outside] <=> H+ [inside] + beta-L-fucopyranose [inside] (rxn29623; gapfilling)
H+ [outside] + beta-D-Ribofuranose [outside] <=> H+ [inside] + beta-D-Ribofuranose [inside] (rxn29624; gapfilling)
H+ [outside] + Ribose [outside] <=> H+ [inside] + Ribose [inside] (rxn29625; gapfilling)
H+ [outside] + beta-L-Rhamnose [outside] <=> H+ [inside] + beta-L-Rhamnose [inside] (rxn29626; gapfilling)
H+ [outside] + L-rhamnitol [outside] <=> H+ [inside] + L-rhamnitol [inside] (rxn29627; gapfilling)
H+ [outside] + tetraacyldisaccharide-4-phosphate [outside] <=> H+ [inside] + tetraacyldisaccharide-4-phosphate [inside] (rxn29629; gapfilling)
H+ [outside] + beta-D-galactopyranoside, 1-methylethyl [outside] <=> H+ [inside] + beta-D-galactopyranoside, 1-methylethyl [inside] (rxn29630; gapfilling)
H+ [outside] + 2-deoxy-2-fluoro-beta-D-galactopyranosyl fluoride [outside] <=> H+ [inside] + 2-deoxy-2-fluoro-beta-D-galactopyranosyl fluoride [inside] (rxn29631; gapfilling)
H+ [outside] + 2-aminogalactopyranose [outside] <=> H+ [inside] + 2-aminogalactopyranose [inside] (rxn29632; gapfilling)
H+ [outside] + 1,5-anhydro-2-deoxy-D-lyxo-hex-1-enitol [outside] <=> H+ [inside] + 1,5-anhydro-2-deoxy-D-lyxo-hex-1-enitol [inside] (rxn29633; gapfilling)
H+ [outside] + L-Gulose [outside] <=> H+ [inside] + L-Gulose [inside] (rxn29634; gapfilling)
H+ [outside] + D-Erythrulose [outside] <=> H+ [inside] + D-Erythrulose [inside] (rxn29635; gapfilling)
H+ [outside] + alpha-D-talose [outside] <=> H+ [inside] + alpha-D-talose [inside] (rxn29636; gapfilling)
H+ [outside] + D-Lyxulose [outside] <=> H+ [inside] + D-Lyxulose [inside] (rxn29637; gapfilling)
H+ [outside] + D-Erythrose [outside] <=> H+ [inside] + D-Erythrose [inside] (rxn29638; gapfilling)
H+ [outside] + L-Erythrulose [outside] <=> H+ [inside] + L-Erythrulose [inside] (rxn29639; gapfilling)
H+ [outside] + beta-D-Glucose [outside] <=> H+ [inside] + beta-D-Glucose [inside] (rxn29641; gapfilling)
H+ [outside] + D-Glyceraldehyde [outside] <=> H+ [inside] + D-Glyceraldehyde [inside] (rxn29642; gapfilling)
H+ [outside] + D-Gulose [outside] <=> H+ [inside] + D-Gulose [inside] (rxn29643; gapfilling)
H+ [outside] + D-Idose [outside] <=> H+ [inside] + D-Idose [inside] (rxn29644; gapfilling)
H+ [outside] + iduronate [outside] <=> H+ [inside] + iduronate [inside] (rxn29645; gapfilling)
H+ [outside] + kdo2-lipid a [outside] <=> H+ [inside] + kdo2-lipid a [inside] (rxn29646; gapfilling)
H+ [outside] + L-Fuculose [outside] <=> H+ [inside] + L-Fuculose [inside] (rxn29647; gapfilling)
H+ [outside] + L-Ribulose [outside] <=> H+ [inside] + L-Ribulose [inside] (rxn29649; gapfilling)
H+ [outside] + L-Sorbosone [outside] <=> H+ [inside] + L-Sorbosone [inside] (rxn29650; gapfilling)
H+ [outside] + C11476 [outside] <=> H+ [inside] + C11476 [inside] (rxn29651; gapfilling)
H+ [outside] + linear alpha-glucan [outside] <=> H+ [inside] + linear alpha-glucan [inside] (rxn29653; gapfilling)
H+ [outside] + D-Lyxose [outside] <=> H+ [inside] + D-Lyxose [inside] (rxn29654; gapfilling)
H+ [outside] + Maltose [outside] <=> H+ [inside] + Maltose [inside] (rxn29655; gapfilling)
H+ [outside] + Maltotetraose [outside] <=> H+ [inside] + Maltotetraose [inside] (rxn29656; gapfilling)
H+ [outside] + N-Acetyl-alpha-D-glucosamine 1-phosphate [outside] <=> H+ [inside] + N-Acetyl-alpha-D-glucosamine 1-phosphate [inside] (rxn29657; gapfilling)
H+ [outside] + N-Acetyl-beta-D-glucosamine [outside] <=> H+ [inside] + N-Acetyl-beta-D-glucosamine [inside] (rxn29658; gapfilling)
H+ [outside] + N-acetyl-beta-D-mannosamine [outside] <=> H+ [inside] + N-acetyl-beta-D-mannosamine [inside] (rxn29659; gapfilling)
H+ [outside] + N-Acetylmuramate [outside] <=> H+ [inside] + N-Acetylmuramate [inside] (rxn29661; gapfilling)
H+ [outside] + alpha-L-Rhamnose [outside] <=> H+ [inside] + alpha-L-Rhamnose [inside] (rxn29662; gapfilling)
H+ [outside] + L-Rhamnulose [outside] <=> H+ [inside] + L-Rhamnulose [inside] (rxn29663; gapfilling)
H+ [outside] + D-erythro-pentulose [outside] <=> H+ [inside] + D-erythro-pentulose [inside] (rxn29664; gapfilling)
H+ [outside] + Volemulose [outside] <=> H+ [inside] + Volemulose [inside] (rxn29665; gapfilling)
H+ [outside] + butane, 2,3,4-trihydroxy-, (R*,S*)- [outside] <=> H+ [inside] + butane, 2,3,4-trihydroxy-, (R*,S*)- [inside] (rxn29666; gapfilling)
H+ [outside] + Amino-Acids-20 [outside] <=> H+ [inside] + Amino-Acids-20 [inside] (rxn29668; gapfilling)
Cations [outside] <=> Cations [inside] (rxn29669; gapfilling)
Mn2+ [outside] <=> Mn2+ [inside] (rxn29671; gapfilling)
Trimethylsulfonium [outside] <=> Trimethylsulfonium [inside] (rxn29672; gapfilling)
H+ [outside] + OLIGOPEPTIDES [outside] <=> H+ [inside] + OLIGOPEPTIDES [inside] (rxn29673; gapfilling)
Hemes [outside] <=> Hemes [inside] (rxn29726; gapfilling)
Siroheme [outside] <=> Siroheme [inside] (rxn29728; gapfilling)
Tetracycline [inside] + Antibiotics [outside] <=> Tetracycline [outside] + Antibiotics [inside] (rxn29729; gapfilling)
Anions [outside] <=> Anions [inside] (rxn29731; gapfilling)
H2S [outside] <=> H2S [inside] (rxn29732; gapfilling)
GTP [outside] + H+ [inside] <=> GTP [inside] + H+ [outside] (rxn29736; gapfilling)
Phospholipids [outside] <=> Phospholipids [inside] (rxn29737; gapfilling)
H2O [inside] + ATP [inside] + Carbohydrates [outside] <=> ADP [inside] + Phosphate [inside] + H+ [inside] + Carbohydrates [inside] (rxn29738; gapfilling)
H2O [inside] + ATP [inside] + 4-amino-4-deoxy-L-arabinose [outside] => ADP [inside] + Phosphate [inside] + H+ [inside] + 4-amino-4-deoxy-L-arabinose [inside] (rxn29740; gapfilling)
H2O [inside] + ATP [inside] + Levan n [outside] => ADP [inside] + Phosphate [inside] + H+ [inside] + Levan n [inside] (rxn29741; gapfilling)
H2O [inside] + ATP [inside] + 6G-kestotriose [outside] => ADP [inside] + Phosphate [inside] + H+ [inside] + 6G-kestotriose [inside] (rxn29742; gapfilling)
H2O [inside] + ATP [inside] + D-Apiose [outside] => ADP [inside] + Phosphate [inside] + H+ [inside] + D-Apiose [inside] (rxn29743; gapfilling)
H2O [inside] + ATP [inside] + 1,6-kestotetraose [outside] => ADP [inside] + Phosphate [inside] + H+ [inside] + 1,6-kestotetraose [inside] (rxn29744; gapfilling)
H2O [inside] + ATP [inside] + maltose-6-phosphate [outside] => ADP [inside] + Phosphate [inside] + H+ [inside] + maltose-6-phosphate [inside] (rxn29746; gapfilling)
H2O [inside] + ATP [inside] + 6G,6-kestotetraose [outside] => ADP [inside] + Phosphate [inside] + H+ [inside] + 6G,6-kestotetraose [inside] (rxn29747; gapfilling)
H2O [inside] + ATP [inside] + D-Lyxitol [outside] => ADP [inside] + Phosphate [inside] + H+ [inside] + D-Lyxitol [inside] (rxn29748; gapfilling)
H2O [inside] + ATP [inside] + D-Iditol [outside] => ADP [inside] + Phosphate [inside] + H+ [inside] + D-Iditol [inside] (rxn29749; gapfilling)
H2O [inside] + ATP [inside] + D-Mannosamine [outside] => ADP [inside] + Phosphate [inside] + H+ [inside] + D-Mannosamine [inside] (rxn29750; gapfilling)
H2O [inside] + ATP [inside] + L-Iditol [outside] => ADP [inside] + Phosphate [inside] + H+ [inside] + L-Iditol [inside] (rxn29751; gapfilling)
H2O [inside] + ATP [inside] + Betadex [outside] => ADP [inside] + Phosphate [inside] + H+ [inside] + Betadex [inside] (rxn29752; gapfilling)
H2O [inside] + ATP [inside] + a-cyclodextrin [outside] => ADP [inside] + Phosphate [inside] + H+ [inside] + a-cyclodextrin [inside] (rxn29753; gapfilling)
H2O [inside] + ATP [inside] + cyclooctaamylose [outside] => ADP [inside] + Phosphate [inside] + H+ [inside] + cyclooctaamylose [inside] (rxn29754; gapfilling)
H2O [inside] + ATP [inside] + L-sorbosone 1,4-lactone [outside] => ADP [inside] + Phosphate [inside] + H+ [inside] + L-sorbosone 1,4-lactone [inside] (rxn29756; gapfilling)
H2O [inside] + ATP [inside] + L-sorbosone 2,6-lactone [outside] => ADP [inside] + Phosphate [inside] + H+ [inside] + L-sorbosone 2,6-lactone [inside] (rxn29757; gapfilling)
H2O [inside] + ATP [inside] + D-perosamine [outside] => ADP [inside] + Phosphate [inside] + H+ [inside] + D-perosamine [inside] (rxn29758; gapfilling)
H2O [inside] + ATP [inside] + 1,5-Anhydro-D-mannitol [outside] => ADP [inside] + Phosphate [inside] + H+ [inside] + 1,5-Anhydro-D-mannitol [inside] (rxn29759; gapfilling)
H2O [inside] + ATP [inside] + 6,6-kestotetraose [outside] => ADP [inside] + Phosphate [inside] + H+ [inside] + 6,6-kestotetraose [inside] (rxn29760; gapfilling)
H2O [inside] + ATP [inside] + Glcp-alpha-octyl [outside] => ADP [inside] + Phosphate [inside] + H+ [inside] + Glcp-alpha-octyl [inside] (rxn29761; gapfilling)
H2O [inside] + ATP [inside] + Galf-beta-1,6-Glcp-alpha-octyl [outside] => ADP [inside] + Phosphate [inside] + H+ [inside] + Galf-beta-1,6-Glcp-alpha-octyl [inside] (rxn29762; gapfilling)
H2O [inside] + ATP [inside] + Manp-alpha-octyl [outside] => ADP [inside] + Phosphate [inside] + H+ [inside] + Manp-alpha-octyl [inside] (rxn29763; gapfilling)
H2O [inside] + ATP [inside] + Galp-alpha-octyl [outside] => ADP [inside] + Phosphate [inside] + H+ [inside] + Galp-alpha-octyl [inside] (rxn29764; gapfilling)
H2O [inside] + ATP [inside] + GlcNAcp-alpha-octyl [outside] => ADP [inside] + Phosphate [inside] + H+ [inside] + GlcNAcp-alpha-octyl [inside] (rxn29765; gapfilling)
H2O [inside] + ATP [inside] + L-rhamnitol [outside] => ADP [inside] + Phosphate [inside] + H+ [inside] + L-rhamnitol [inside] (rxn29766; gapfilling)
H2O [inside] + ATP [inside] + Phycite [outside] => ADP [inside] + Phosphate [inside] + H+ [inside] + Phycite [inside] (rxn29767; gapfilling)
H2O [inside] + ATP [inside] + Dulcose [outside] => ADP [inside] + Phosphate [inside] + H+ [inside] + Dulcose [inside] (rxn29768; gapfilling)
H2O [inside] + ATP [inside] + Glycerol [outside] => ADP [inside] + Phosphate [inside] + H+ [inside] + Glycerol [inside] (rxn29769; gapfilling)
H2O [inside] + ATP [inside] + iduronate [outside] => ADP [inside] + Phosphate [inside] + H+ [inside] + iduronate [inside] (rxn29770; gapfilling)
H2O [inside] + ATP [inside] + kdo2-lipid a [outside] => ADP [inside] + Phosphate [inside] + H+ [inside] + kdo2-lipid a [inside] (rxn29771; gapfilling)
H2O [inside] + ATP [inside] + L-Lyxitol [outside] => ADP [inside] + Phosphate [inside] + H+ [inside] + L-Lyxitol [inside] (rxn29772; gapfilling)
H2O [inside] + ATP [inside] + L-Sorbosone [outside] => ADP [inside] + Phosphate [inside] + H+ [inside] + L-Sorbosone [inside] (rxn29773; gapfilling)
H2O [inside] + ATP [inside] + linear alpha-glucan [outside] => ADP [inside] + Phosphate [inside] + H+ [inside] + linear alpha-glucan [inside] (rxn29774; gapfilling)
H2O [inside] + ATP [inside] + Neu5Ac [outside] => ADP [inside] + Phosphate [inside] + H+ [inside] + Neu5Ac [inside] (rxn29775; gapfilling)
H2O [inside] + ATP [inside] + Ribitol [outside] => ADP [inside] + Phosphate [inside] + H+ [inside] + Ribitol [inside] (rxn29777; gapfilling)
H2O [inside] + ATP [inside] + D-erythro-pentulose [outside] => ADP [inside] + Phosphate [inside] + H+ [inside] + D-erythro-pentulose [inside] (rxn29778; gapfilling)
H2O [inside] + ATP [inside] + Sorbitol [outside] => ADP [inside] + Phosphate [inside] + H+ [inside] + Sorbitol [inside] (rxn29779; gapfilling)
H2O [inside] + ATP [inside] + Xylitol [outside] => ADP [inside] + Phosphate [inside] + H+ [inside] + Xylitol [inside] (rxn29780; gapfilling)
deltaH [outside] <=> deltaH [inside] (rxn29781; gapfilling)
Arsenite [outside] <=> Arsenite [inside] (rxn29782; gapfilling)
FAD [outside] <=> FAD [inside] (rxn29783; gapfilling)
H+ [outside] + Hemes [outside] <=> H+ [inside] + Hemes [inside] (rxn29786; gapfilling)
Heme [outside] + H+ [outside] <=> Heme [inside] + H+ [inside] (rxn29788; gapfilling)
H+ [outside] + Siroheme [outside] <=> H+ [inside] + Siroheme [inside] (rxn29789; gapfilling)
H+ [outside] + Carbohydrates [outside] <=> H+ [inside] + Carbohydrates [inside] (rxn29790; gapfilling)
Na+ [outside] + Groups [outside] <=> Na+ [inside] + Groups [inside] (rxn29792; gapfilling)
Ca2+ [outside] + H+ [outside] <=> Ca2+ [inside] + H+ [inside] (rxn29824; gapfilling)
H+ [inside] + Polysaccharides [outside] <=> H+ [outside] + Polysaccharides [inside] (rxn29825; gapfilling)
H+ [inside] + Levan n [outside] <=> H+ [outside] + Levan n [inside] (rxn29827; gapfilling)
H+ [inside] + 6G-kestotriose [outside] <=> H+ [outside] + 6G-kestotriose [inside] (rxn29828; gapfilling)
H+ [inside] + 1,6-kestotetraose [outside] <=> H+ [outside] + 1,6-kestotetraose [inside] (rxn29829; gapfilling)
H+ [inside] + Chitobiose [outside] <=> H+ [outside] + Chitobiose [inside] (rxn29830; gapfilling)
H+ [inside] + trigalacturonate [outside] <=> H+ [outside] + trigalacturonate [inside] (rxn29832; gapfilling)
H+ [inside] + 6G,6-kestotetraose [outside] <=> H+ [outside] + 6G,6-kestotetraose [inside] (rxn29833; gapfilling)
H+ [inside] + Betadex [outside] <=> H+ [outside] + Betadex [inside] (rxn29834; gapfilling)
H+ [inside] + a-cyclodextrin [outside] <=> H+ [outside] + a-cyclodextrin [inside] (rxn29835; gapfilling)
H+ [inside] + cyclooctaamylose [outside] <=> H+ [outside] + cyclooctaamylose [inside] (rxn29836; gapfilling)
H+ [inside] + agarotetraose [outside] <=> H+ [outside] + agarotetraose [inside] (rxn29838; gapfilling)
H+ [inside] + 6,6-kestotetraose [outside] <=> H+ [outside] + 6,6-kestotetraose [inside] (rxn29839; gapfilling)
H+ [inside] + Glcp-alpha-octyl [outside] <=> H+ [outside] + Glcp-alpha-octyl [inside] (rxn29840; gapfilling)
H+ [inside] + Galf-beta-1,6-Glcp-alpha-octyl [outside] <=> H+ [outside] + Galf-beta-1,6-Glcp-alpha-octyl [inside] (rxn29841; gapfilling)
H+ [inside] + Manp-alpha-octyl [outside] <=> H+ [outside] + Manp-alpha-octyl [inside] (rxn29842; gapfilling)
H+ [inside] + Galp-alpha-octyl [outside] <=> H+ [outside] + Galp-alpha-octyl [inside] (rxn29843; gapfilling)
H+ [inside] + GlcNAcp-alpha-octyl [outside] <=> H+ [outside] + GlcNAcp-alpha-octyl [inside] (rxn29844; gapfilling)
H+ [inside] + kdo2-lipid a [outside] <=> H+ [outside] + kdo2-lipid a [inside] (rxn29845; gapfilling)
H+ [inside] + linear alpha-glucan [outside] <=> H+ [outside] + linear alpha-glucan [inside] (rxn29846; gapfilling)
H+ [outside] + Cu [outside] <=> H+ [inside] + Cu [inside] (rxn29848; gapfilling)
H+ [outside] + deltaH [outside] <=> H+ [inside] + deltaH [inside] (rxn29850; gapfilling)
H+ [outside] + Nucleotides [outside] <=> H+ [inside] + Nucleotides [inside] (rxn29851; gapfilling)
H+ [outside] + cAMP [outside] <=> H+ [inside] + cAMP [inside] (rxn29853; gapfilling)
H+ [outside] + CDP [outside] <=> H+ [inside] + CDP [inside] (rxn29854; gapfilling)
CTP [outside] + H+ [outside] <=> CTP [inside] + H+ [inside] (rxn29855; gapfilling)
H+ [outside] + dADP [outside] <=> H+ [inside] + dADP [inside] (rxn29856; gapfilling)
H+ [outside] + dATP [outside] <=> H+ [inside] + dATP [inside] (rxn29857; gapfilling)
H+ [outside] + dCDP [outside] <=> H+ [inside] + dCDP [inside] (rxn29858; gapfilling)
H+ [outside] + dCMP [outside] <=> H+ [inside] + dCMP [inside] (rxn29859; gapfilling)
H+ [outside] + dCTP [outside] <=> H+ [inside] + dCTP [inside] (rxn29860; gapfilling)
H+ [outside] + dGDP [outside] <=> H+ [inside] + dGDP [inside] (rxn29861; gapfilling)
H+ [outside] + dGMP [outside] <=> H+ [inside] + dGMP [inside] (rxn29862; gapfilling)
H+ [outside] + dGTP [outside] <=> H+ [inside] + dGTP [inside] (rxn29863; gapfilling)
H+ [outside] + dUDP [outside] <=> H+ [inside] + dUDP [inside] (rxn29864; gapfilling)
H+ [outside] + dUMP [outside] <=> H+ [inside] + dUMP [inside] (rxn29865; gapfilling)
H+ [outside] + dUTP [outside] <=> H+ [inside] + dUTP [inside] (rxn29866; gapfilling)
GTP [outside] + H+ [outside] <=> GTP [inside] + H+ [inside] (rxn29868; gapfilling)
H+ [outside] + IMP [outside] <=> H+ [inside] + IMP [inside] (rxn29869; gapfilling)
H+ [outside] + dTDP [outside] <=> H+ [inside] + dTDP [inside] (rxn29870; gapfilling)
H+ [outside] + TTP [outside] <=> H+ [inside] + TTP [inside] (rxn29871; gapfilling)
UTP [outside] + H+ [outside] <=> UTP [inside] + H+ [inside] (rxn29873; gapfilling)
Hexoses [outside] <=> Hexoses [inside] (rxn29875; gapfilling)
Oligosaccharides [outside] <=> Oligosaccharides [inside] (rxn29876; gapfilling)
Fructose [outside] <=> Fructose [inside] (rxn29877; gapfilling)
Polyamines [outside] <=> Polyamines [inside] (rxn29878; gapfilling)
Isochorismate [outside] <=> Isochorismate [inside] (rxn29879; gapfilling)
BIOPTERIN [outside] <=> BIOPTERIN [inside] (rxn29880; gapfilling)
D-Glucose [outside] <=> D-Glucose [inside] (rxn29881; gapfilling)
Sugar [outside] <=> Sugar [inside] (rxn29882; gapfilling)
1,2-Diacyl-sn-glycerol [outside] <=> 1,2-Diacyl-sn-glycerol [inside] (rxn29884; gapfilling)
1,2-dibutyrin [outside] <=> 1,2-dibutyrin [inside] (rxn29885; gapfilling)
H+ [outside] + Purines [outside] <=> H+ [inside] + Purines [inside] (rxn29886; gapfilling)
H+ [outside] + D-Glucose [outside] <=> H+ [inside] + D-Glucose [inside] (rxn29887; gapfilling)
Folate [inside] <=> Folate [outside] (rxn29888; gapfilling)
NUCLEOTIDE-SUGARS [outside] <=> NUCLEOTIDE-SUGARS [inside] (rxn29889; gapfilling)
2-phospho-4--cytidine5-diphospho-2-C-methyl-D-erythritol [outside] <=> 2-phospho-4--cytidine5-diphospho-2-C-methyl-D-erythritol [inside] (rxn29890; gapfilling)
4--cytidine5-diphospho-2-C-methyl-D-erythritol [outside] <=> 4--cytidine5-diphospho-2-C-methyl-D-erythritol [inside] (rxn29891; gapfilling)
ADPglucose [outside] <=> ADPglucose [inside] (rxn29892; gapfilling)
UDP-N-acetylmuramoyl-L-Ala-D-gamma-Glu-6-carboxy-L-Lys-(D-Ala)2 [outside] <=> UDP-N-acetylmuramoyl-L-Ala-D-gamma-Glu-6-carboxy-L-Lys-(D-Ala)2 [inside] (rxn29893; gapfilling)
UDPMurAc(oyl-L-Ala-D-gamma-Glu-L-Lys-D-Ala-D-Ala) [outside] <=> UDPMurAc(oyl-L-Ala-D-gamma-Glu-L-Lys-D-Ala-D-Ala) [inside] (rxn29894; gapfilling)
ADP ribose 1''-phosphate [outside] <=> ADP ribose 1''-phosphate [inside] (rxn29895; gapfilling)
UDP-Mur2Ac(oyl-L-Ala-g-D-Glu-L-Lys-D-Ala) [outside] <=> UDP-Mur2Ac(oyl-L-Ala-g-D-Glu-L-Lys-D-Ala) [inside] (rxn29896; gapfilling)